Tandutinib (USAN/INN)
KEGG drug D06005

## Properties
- Formula: C31H42N6O4
- Exact mass: 562.3268
- Mol weight: 562.70

## Efficacy
- Antineoplastic, Receptor tyrosine kinase inhibitor

## Targets
- FLT3 (CD135)
- PDGFRB
- KIT (CD117)

## Pathways of the targets
- MAPK signaling pathway (hsa04010)
- PI3K-Akt signaling pathway (hsa04151)
- Pathways in cancer (hsa05200)

## Class
- Antineoplastic
- DG01918  Tyrosine kinase inhibitor
- DG01917  Receptor tyrosine kinase inhibitor

## Classification
- Drug groups > Antineoplastic > DG01918  Tyrosine kinase inhibitor > DG01917  Receptor tyrosine kinase inhibitor
- Target-based classification of drugs > Protein kinases > Receptor tyrosine kinases (RTK) > PDGFR family > PDGFRB
- Target-based classification of drugs > Protein kinases > Receptor tyrosine kinases (RTK) > PDGFR family > KIT (CD117)
- Target-based classification of drugs > Protein kinases > Receptor tyrosine kinases (RTK) > PDGFR family > FLT3 (CD135)

## Comment
- Treatment of cardiovascular diseases, fibrotic diseases and acute myelogenous leukemia

## Cross-references
- CAS: 387867-13-2
- PubChem: 47207663
- ChEBI: 90237
- LigandBox: D06005
- J-GLOBAL: J2.069.102F
